Relations of Homo sapiens C1GALT1P1 in Comparative Toxicogenomics Database, through Pathway Commons

C1GALT1P1 is affected by aristolochic acid A [PMID 33212167].